Text mining of the figure suggests these Homo sapiens genes: TAF12, SIRT1, TRAF6, VDR

Caption: Signaling pathways altered by MVNP and mutant p62. (A) MVNP increases active TBK1, which results in increased activation of NF-κB by direct phosphorylation of S536-p65 NF-κB, leading to activation and nuclear translocation. MVNP also decreases Sirt1 deacetylation of NF-κB, leading to increased NF-κB activity. Further TBK1 is required for MVNP to increase TAF12 and phosphoATF7, leading to hypersensitivity of VDR to 1,25(OH)2D3. (B) Binding of TNF-α and RANKL to their respective receptors activates RIP1 and TRAF6, respectively, by inducing K63-linked ubiquitination. The scaffold protein p62 has specific interactions domains for both RIP1 (ZZ domain) and TRAF6 (T6 domain), an N-terminal domain that binds aPKCs (PB1 domain) and a C-terminal UBA domain that associates with ubiquitin chains. Downstream signaling via p62 pathway activation aPKC leading to activation of NF-κB is negatively regulated by recruitment of the deubiquitinase Cyld by p62 UBA interaction with the polyubiquitin chains on Cyld, and consequent TNF-α and RANKL signal attenuation by Cyld deubiquitination of RIP1 and TRAF6, respectively. Since mutant p62 does not associate with and recruit Cyld to RIP1 and TRAF6, there is less cytokine signal attenuation and, therefore, increased NF-κB activation by these cytokines. MVNP, measles virus nucleocapsid protein; TBK1, TANK-binding kinase 1; NF-κB, nuclear factor-κB; TAF12, TAF12 RNA polymerase II, TATA box binding protein (TBP)-associated factor, 20kDa; VDR, vitamin D receptor; 1,25(OH)2D3, 1,25-dihydroxy-vitamin D3; TNF-α, tumor necrosis factor-α; RANKL, receptor activator of NF-kappaB ligand; RIP1, receptor-interacting protein 1; TRAF6, TNF receptor-associated factor 6, E3 ubiquitin protein ligase; aPKCs, atypical protein kinase C; UBA, ubiquitin association; IKK, IκB kinase.
Paper: Pathobiology of Paget's Disease of Bone. Deborah L. Galson, et al. J Bone Metab. 2014 May;21(2):85-98. PMC4075272, Fig. 2
Pathway figure: Signaling pathways altered by MVNP and mutant p62
